# AMELX
Organism: Homo sapiens
Identifier: Q99217
Protein name: Amelogenin, X isoform

Regulation collected from pathway and interaction resources:
CEBPA (CCAAT/enhancer-binding protein alpha) induces transcription of AMELX [ExTRI, NTNU.Curated, TFactS; PMID 10766866, 10859305, 16595692, 16674681, 17704518, 23398885]
FOXJ1 (Forkhead box protein J1) induces transcription of AMELX [ExTRI, NTNU.Curated; PMID 21504905]
MSX2 (Homeobox protein MSX-2) represses transcription of AMELX [ExTRI, GEREDB, NTNU.Curated, TFactS; PMID 10859305]
NFYA (Nuclear transcription factor Y subunit alpha) induces transcription of AMELX [NTNU.Curated, TFactS; PMID 16595692]
YY1 (Transcriptional repressor protein YY1) represses transcription of AMELX [ExTRI, NTNU.Curated, TFactS; PMID 16674681]
Small molecules without a cited paper, each acts on AMELX: 774 [CancerDrugsDB]

Intercellular roles and location: ecm, extracellular, intracellular, ligand, receptor, secreted